Reactions with no subsystem in Schizosaccharomyces pombe (part 3 of 4)
Subsystem of OptFlux repository model SpoMBEL1693, a genome-scale metabolic model of Schizosaccharomyces pombe. It holds 1191 reactions.

- H2O + Indole 3 acetaldehyde C10H9NO + NADP → 2 H + Indole 3 acetate C10H8NO2 + NADPH in the Golgi apparatus. RXN00048, no gene assigned.
- H2O + Indole 3 acetaldehyde C10H9NO + NAD → 2 H + Indole 3 acetate C10H8NO2 + NADH in the nucleus. RXN00049, no gene assigned.
- H2O + Indole 3 acetaldehyde C10H9NO + NADP → 2 H + Indole 3 acetate C10H8NO2 + NADPH in the nucleus. RXN00050, no gene assigned.
- ACAL + H2O + NAD → AC + 2 H + NADH in the Golgi apparatus. RXN00052, no gene assigned.
- ACAL + H2O + NADP → AC + 2 H + NADPH in the Golgi apparatus. RXN00053, no gene assigned.
- ASN + H2O → ASP + NH4 in the Golgi apparatus. RXN00054, no gene assigned.
- NAD + Zymosterol intermediate 1 C28H44O3 → CO2 + H + NADH + Zymosterol intermediate 2 C27H42O in the Golgi apparatus. RXN00056, no gene assigned.
- P1,P4-Bis(5'-guanosyl) tetraphosphate + H2O ⇌ GTP + GMP in the mitochondrion. RXN00063, no gene assigned.
- P1,P4-Bis(5'-guanosyl) tetraphosphate + H2O ⇌ GTP + GMP in the nucleus. RXN00064, no gene assigned.
- ATP + GMP ⇌ ADP + GDP in the nucleus. RXN00829, no gene assigned.
- dATP + GMP ⇌ dADP + GDP in the nucleus. RXN00831, no gene assigned.
- 9 H + 3 MALCoA + 6 NADPH + C180 → 3 CO2 + 3 CoA + 3 H2O + 6 NADP in the endoplasmic reticulum. RXN00067, no gene assigned.
- 3 H + MALCoA + 2 NADPH → CO2 + CoA + H2O + 2 NADP in the endoplasmic reticulum. RXN00068, no gene assigned.
- Glycogen C6H10O5 + H2O → GLC in the Golgi apparatus. RXN00072, no gene assigned.
- Glycogen C6H10O5 + H2O → GLC in the endoplasmic reticulum. RXN00073, no gene assigned.
- H2O + 0.01 mipc124 → cer124 + H + manmi1pD in the mitochondrion. RXN00085, no gene assigned.
- H2O + 0.01 mipc124 → cer124 + H + manmi1pD in the endoplasmic reticulum. RXN00086, no gene assigned.
- H2O + 0.01 mipc126 → cer126 + H + manmi1pD in the mitochondrion. RXN00087, no gene assigned.
- H2O + 0.01 mipc126 → cer126 + H + manmi1pD in the endoplasmic reticulum. RXN00088, no gene assigned.
- H2O + 0.01 mipc224 → cer224 + H + manmi1pD in the mitochondrion. RXN00089, no gene assigned.
- H2O + 0.01 mipc224 → cer224 + H + manmi1pD in the endoplasmic reticulum. RXN00090, no gene assigned.
- H2O + 0.01 mipc226 → cer226 + H + manmi1pD in the mitochondrion. RXN00091, no gene assigned.
- H2O + 0.01 mipc226 → cer226 + H + manmi1pD in the endoplasmic reticulum. RXN00092, no gene assigned.
- H2O + 0.01 mipc324 → cer324 + H + manmi1pD in the mitochondrion. RXN00093, no gene assigned.
- H2O + 0.01 mipc324 → cer324 + H + manmi1pD in the endoplasmic reticulum. RXN00094, no gene assigned.
- H2O + 0.01 mipc326 → cer326 + H + manmi1pD in the mitochondrion. RXN00095, no gene assigned.
- H2O + 0.01 mipc326 → cer326 + H + manmi1pD in the endoplasmic reticulum. RXN00096, no gene assigned.
- GDP + H2O → GMP + H + Phosphate in the extracellular space. RXN00116, no gene assigned.
- GDP + H2O → GMP + H + Phosphate in the endoplasmic reticulum. RXN00117, no gene assigned.
- PEA + O2 + H2O ⇌ PACAL + NH4 + H2O2 in the cytosol. RXN00118, no gene assigned.
- H + NADH + PACAL → a_2phETOH + NAD in the cytosol. RXN00345, no gene assigned.
- H + NADPH + PACAL → a_2phETOH + NADP in the cytosol. RXN00347, no gene assigned.
- H2O + NAD + PACAL → 2 H + NADH + Phenylacetic acid in the cytosol. RXN00356, no gene assigned.
- ATP + fgar + GLN + H2O → ADP + N2-Formyl-N1-(5-phospho-D-ribosyl)glycinamide + GLU + H + Phosphate in the Golgi apparatus. RXN00119, no gene assigned.
- ptd345tp + H2O ⇌ ptd145bp + Phosphate in the mitochondrion. RXN00125, no gene assigned.
- dgala + H2O → gala + D-Galactose in the endoplasmic reticulum. RXN00126, no gene assigned.
- dgala + H2O → gala + D-Galactose in the extracellular space. RXN00127, no gene assigned.
- N Ribosylnicotinamide C11H15N2O5 + H2O → Nicotinamide + ribD in the cytosol. RXN00128, no gene assigned.
- N Ribosylnicotinamide C11H15N2O5 + H2O → Nicotinamide + ribD in the nucleus. RXN00129, no gene assigned.
- ATP + ribD → a_2dr5p + ADP + H in the nucleus. RXN00622, no gene assigned.
- ATP + ribD → ADP + H + R5P in the nucleus. RXN01469, no gene assigned.
- Alpha-D-Ribose 1-phosphate ⇌ R5P in the nucleus. RXN01378, no gene assigned.
- ATP + R5P ⇌ AMP + H + 5-Phospho-alpha-D-ribose 1-diphosphate in the nucleus. RXN01405, no gene assigned.
- Adenine + 5-Phospho-alpha-D-ribose 1-diphosphate → AMP + PPi in the nucleus. RXN00302, no gene assigned.
- Anthranilate + 5-Phospho-alpha-D-ribose 1-diphosphate → PPi + N-(5-Phospho-D-ribosyl)anthranilate in the nucleus. RXN00378, no gene assigned.
- Guanine + 5-Phospho-alpha-D-ribose 1-diphosphate → GMP + PPi in the nucleus. RXN00911, no gene assigned.
- Hypoxanthine + 5-Phospho-alpha-D-ribose 1-diphosphate → IMP + PPi in the nucleus. RXN00982, no gene assigned.
- ASP + GTP + IMP → N6-(1,2-Dicarboxyethyl)-AMP + GDP + 2 H + Phosphate in the nucleus. RXN00310, no gene assigned.
- N6-(1,2-Dicarboxyethyl)-AMP ⇌ AMP + FUM in the nucleus. RXN00306, no gene assigned.
- saicar ⇌ 5-Amino-1-(5-Phospho-D-ribosyl)imidazole-4-carboxamide + FUM in the nucleus. RXN00308, no gene assigned.
- H2O + IMP → Inosine + Phosphate in the nucleus. RXN01218, no gene assigned.
- Inosine + H2O → Hypoxanthine + ribD in the nucleus. RXN00077, no gene assigned.
- Inosine + Phosphate ⇌ Hypoxanthine + Alpha-D-Ribose 1-phosphate in the nucleus. RXN01435, no gene assigned.
- Deoxyinosine + Phosphate ⇌ a_2dr1p + Hypoxanthine in the nucleus. RXN01437, no gene assigned.
- Deoxyuridine + Phosphate ⇌ a_2dr1p + Uracil in the nucleus. RXN00634, no gene assigned.
- dad + Phosphate ⇌ a_2dr1p + Adenine in the nucleus. RXN01429, no gene assigned.
- Deoxyguanosine + Phosphate ⇌ a_2dr1p + Guanine in the nucleus. RXN01433, no gene assigned.
- Phosphate + Thymidine C10H14N2O5 ⇌ a_2dr1p + Thymine C5H6N2O2 in the nucleus. RXN01593, no gene assigned.
- Guanosine + Phosphate ⇌ Guanine + Alpha-D-Ribose 1-phosphate in the nucleus. RXN01431, no gene assigned.
- Adenosine + Phosphate ⇌ Adenine + Alpha-D-Ribose 1-phosphate in the nucleus. RXN01427, no gene assigned.
- Adenine + H + H2O → Hypoxanthine + NH4 in the nucleus. RXN00278, no gene assigned.
- Phosphate + Xanthosine ⇌ Alpha-D-Ribose 1-phosphate + Xanthine in the nucleus. RXN01439, no gene assigned.
- 5-Phospho-alpha-D-ribose 1-diphosphate + Uracil → PPi + UMP in the nucleus. RXN01653, no gene assigned.
- R5P + Uracil ⇌ H2O + Pseudouridine 5 phosphate C9H11N2O9P in the nucleus. RXN01681, no gene assigned.
- H + Nicotinate + 5-Phospho-alpha-D-ribose 1-diphosphate → Nicotinate D-ribonucleotide + PPi in the nucleus. RXN01188, no gene assigned.
- ATP + H + Nicotinate D-ribonucleotide → dNAD + PPi in the nucleus. RXN01213, no gene assigned.
- ATP + dNAD + NH4 → AMP + H + NAD + PPi in the nucleus. RXN01185, no gene assigned.
- Orotidine 5'-phosphate + PPi ⇌ Orotate C5H3N2O4 + 5-Phospho-alpha-D-ribose 1-diphosphate in the nucleus. RXN01268, no gene assigned.
- R5P + xu5pD ⇌ G3P + Sedoheptulose 7-phosphate in the nucleus. RXN01587, no gene assigned.
- D-Fructose 1,6-bisphosphate ⇌ DHAP + G3P in the nucleus. RXN00741, no gene assigned.
- D-Fructose 1-phosphate ⇌ DHAP + D-Glyceraldehyde in the nucleus. RXN00743, no gene assigned.
- Sedoheptulose 1,7-bisphosphate ⇌ DHAP + E4P in the nucleus. RXN00745, no gene assigned.
- DHAP ⇌ G3P in the nucleus. RXN01600, no gene assigned.
- E4P + xu5pD ⇌ F6P + G3P in the nucleus. RXN01589, no gene assigned.
- D-Mannose 6-phosphate ⇌ F6P in the nucleus. RXN01076, no gene assigned.
- E4P + H2O + PEP → a_2dda7p + Phosphate in the nucleus. RXN00567, no gene assigned.
- H + C160CoA + SER → a_3dsphgn + CO2 + CoA in the endoplasmic reticulum. RXN00130, no gene assigned.
- H2O + Sucrose C12H22O11 → D-Fructose + GLC in the cytosol. RXN00133, no gene assigned.
- Xanthosine + H2O → Xanthine + ribD in the nucleus. RXN00135, no gene assigned.
- SAM + DOP → SAH + MOTAM in the vacuole. RXN00143, no gene assigned.
- DOP + H2O + O2 → DHPACAL + NH4 + H2O2 in the cytosol. RXN00144, no gene assigned.
- DHPACAL + NADP + H2O ⇌ DHPAC + NADPH + H in the cytosol. RXN00145, no gene assigned.
- DHPAC + SAM → HVAN + SAH in the vacuole. RXN00146, no gene assigned.
- TAM + H2O + O2 → HPACAL + NH4 + H2O2 in the cytosol. RXN00149, no gene assigned.
- HPACAL + NADP + H2O ⇌ HPAC + NADPH + H in the cytosol. RXN00150, no gene assigned.
- MOHPACAL + NADP + H2O ⇌ HVAN + NADPH + H in the cytosol. RXN00151, no gene assigned.
- MOHPGAL + NADP + H2O ⇌ MOHMAN + NADPH + H in the cytosol. RXN00152, no gene assigned.
- DHMANAL + NADP + H2O ⇌ DHMAN + NADPH + H in the cytosol. RXN00153, no gene assigned.
- DHMAN + SAM → MOHMAN + SAH in the vacuole. RXN00154, no gene assigned.
- NOADREN + SAM → NOMNEP + SAH in the vacuole. RXN00155, no gene assigned.
- ADREN + SAM → MNEP + SAH in the vacuole. RXN00156, no gene assigned.
- DHPEG + SAM → MOHPEG + SAH in the vacuole. RXN00157, no gene assigned.
- sucr6p + H2O → D-Fructose + G6P in the cell. RXN00158, no gene assigned.
- sucr6p + H2O → D-Fructose + G6P in the cell. RXN00159, no gene assigned.
- a_13BDglcn + H2O → GLC in the extracellular space. RXN00161, no gene assigned.
- a_23camp + H + H2O → Adenosine 2 phosphate C10H14N5O7P in the cytosol. RXN00165, no gene assigned.
- a_2doxg6p + H2O → a_2dglc + Phosphate in the cytosol. RXN00168, no gene assigned.
- a_2hb + NAD → a_2obut + NADH + H in the cytosol. RXN00169, no gene assigned.
- a_34hpp + H + NADH → a_34hpl + NAD in the mitochondrion. RXN00186, no gene assigned.
- a_34hpl → Trans 4 Hydroxycinnamate C9H7O3 + H2O in the mitochondrion. RXN01550, no gene assigned.
- Trans 4 Hydroxycinnamate C9H7O3 + ATP + CoA → AMP + couCoA + PPi in the mitochondrion. RXN00514, no gene assigned.
- CoA + couCoA + H2O + NAD → a_4HBZCoA + ACCoA + H + NADH in the mitochondrion. RXN00208, no gene assigned.
- a_4HBZCoA + H2O → a_4HBZ + CoA + H in the mitochondrion. RXN00209, no gene assigned.
- a_4HBZ + HXPP → O4HBZ + PPi in the mitochondrion. RXN00921, no gene assigned.
- a_3H45DHBZ + SAM → a_3H4H5MOBZ + SAH + H in the mitochondrion. RXN00193, no gene assigned.
- a_3H4H5MOBZ → a_2OPMP + CO2 in the mitochondrion. RXN00195, no gene assigned.
- a_2OPMP + O2 → a_2OPMB + H2O in the mitochondrion. RXN00172, no gene assigned.
- a_2OPMB + SAM → a_2OPMMB + SAH + H in the mitochondrion. RXN00173, no gene assigned.
- a_2OPMMB + 0.5 O2 → a_2OMHMB in the mitochondrion. RXN00174, no gene assigned.
- a_2OMHMB + SAM → SAH + H + Ubiquinone 6 C39H58O4 in the mitochondrion. RXN00171, no gene assigned.
- a_3c2hmp + SAM → a_3ipmmest + SAH in the cytosol. RXN00196, no gene assigned.
- O4HBZ + 0.5 O2 → a_3H45DHBZ in the cytosol. RXN00201, no gene assigned.
- H2O + O-Phospho-4-hydroxy-L-threonine → a_4hthr + Phosphate in the nucleus. RXN00214, no gene assigned.
- a_4abutn + H2O + NAD → a_4abut + 2 H + NADH in the mitochondrion. RXN00228, no gene assigned.
- a_4abutn + H2O + NADP → a_4abut + 2 H + NADPH in the mitochondrion. RXN00229, no gene assigned.
- N-Acetyl-D-glucosamine 6-phosphate ⇌ N-Acetyl-D-glucosamine 1-phosphate in the cytosol. RXN00240, no gene assigned.
- N-Acetyl-D-glucosamine 6-phosphate ⇌ N-Acetyl-D-glucosamine 1-phosphate in the nucleus. RXN00241, no gene assigned.
- Trans-Aconitate + SAM → E 3 carboxyl 2 pentenedioate 5 methyl ester C7H6O6 + SAH in the cytosol. RXN00253, no gene assigned.
- FMN C17H19N4O9P + H2O → Phosphate + Riboflavin C17H20N4O6 in the extracellular space. RXN00258, no gene assigned.
- FMN C17H19N4O9P + H2O → Phosphate + Riboflavin C17H20N4O6 in the Golgi apparatus. RXN00259, no gene assigned.
- FMN C17H19N4O9P + H2O → Phosphate + Riboflavin C17H20N4O6 in the endoplasmic reticulum. RXN00260, no gene assigned.
- AC + ATP + CoA → ACCoA + AMP + PPi in the peroxisome. RXN00269, no gene assigned.
- adcho → PABA + H + PYR in the nucleus. RXN00274c, no gene assigned.
- Adenosine + H + H2O → Inosine + NH4 in the nucleus. RXN00276, no gene assigned.
- AMP + ATP ⇌ 2 ADP in the cytosol. RXN00282, no gene assigned.
- AMP + ATP ⇌ 2 ADP in the mitochondrion. RXN00283, no gene assigned.
- AMP + ATP ⇌ 2 ADP in the nucleus. RXN00284, no gene assigned.
- AMP + GTP ⇌ ADP + GDP in the cytosol. RXN00285, no gene assigned.
- AMP + GTP ⇌ ADP + GDP in the mitochondrion. RXN00286, no gene assigned.
- AMP + GTP ⇌ ADP + GDP in the nucleus. RXN00287, no gene assigned.
- AMP + ITP ⇌ ADP + IDP in the mitochondrion. RXN00289, no gene assigned.
- AMP + ITP ⇌ ADP + IDP in the nucleus. RXN00290, no gene assigned.
- SAM + H → S-Adenosylmethioninamine + CO2 in the cytosol. RXN00291, no gene assigned.
- SAM + H → S-Adenosylmethioninamine + CO2 in the nucleus. RXN00292, no gene assigned.
- S-Adenosylmethioninamine + Putrescine → a_5mta + H + Spermidine in the nucleus. RXN01529, no gene assigned.
- a_5mta + Phosphate → a_5mdr1p + Adenine in the nucleus. RXN01156, no gene assigned.
- ATP → CAMP C10H11N5O6P + PPi in the cytosol. RXN00293, no gene assigned.
- CAMP C10H11N5O6P + H2O → AMP + H in the cytosol. RXN01288, no gene assigned.
- Adenosine + ATP → ADP + AMP + H in the nucleus. RXN00295, no gene assigned.
- Adenosine + H2O → Adenine + ribD in the nucleus. RXN00298, no gene assigned.
- Adenosine 5'-phosphosulfate + ATP → ADP + H + 3'-Phosphoadenylyl sulfate in the nucleus. RXN00304, no gene assigned.
- 3'-Phosphoadenylyl sulfate + Reduced thioredoxin → 2 H + Adenosine 3',5'-bisphosphate + SO3 + Oxidized thioredoxin in the nucleus. RXN01281, no gene assigned.
- H2O + Adenosine 3',5'-bisphosphate → AMP + Phosphate in the nucleus. RXN00440, no gene assigned.
- H + NADPH + Oxidized thioredoxin → NADP + Reduced thioredoxin in the nucleus. RXN01605, no gene assigned.
- ADP + Reduced thioredoxin → dADP + H2O + Oxidized thioredoxin in the nucleus. RXN01474, no gene assigned.
- GDP + Reduced thioredoxin → dGDP + H2O + Oxidized thioredoxin in the nucleus. RXN01476, no gene assigned.
- ATP + dGMP ⇌ ADP + dGDP in the nucleus. RXN00572, no gene assigned.
- CDP + Reduced thioredoxin → dCDP + H2O + Oxidized thioredoxin in the nucleus. RXN01478, no gene assigned.
- UDP + Reduced thioredoxin → dUDP + H2O + Oxidized thioredoxin in the nucleus. RXN01480, no gene assigned.
- ATP + dUMP ⇌ ADP + dUDP in the nucleus. RXN01657, no gene assigned.
- H2O2 + Reduced thioredoxin → 2 H2O + Oxidized thioredoxin in the nucleus. RXN01562, no gene assigned.
- SAH + H2O → Adenosine + hcys in the cytosol. RXN00314, no gene assigned.
- Adenosine + H + H2O → Inosine + NH4 in the cytosol. RXN00275, no gene assigned.
- Adenosine + ATP → ADP + AMP + H in the cytosol. RXN00294, no gene assigned.
- Adenosine + H2O → Adenine + ribD in the cytosol. RXN00297, no gene assigned.
- O Acetyl L homoserine C6H11NO4 + Methanethiol CH4S → AC + H + MET in the nucleus. RXN00319, no gene assigned.
- ATP + H2O + MET → SAM + Phosphate + PPi in the nucleus. RXN01094, no gene assigned.
- O Acetyl L homoserine C6H11NO4 + H2S → AC + H + hcys in the nucleus. RXN00320, no gene assigned.
- a_5mTHF + hcys → H + MET + THF in the nucleus. RXN01098, no gene assigned.
- ATP + GLU + THF ⇌ ADP + H + Phosphate + THFglu in the nucleus. RXN01559, no gene assigned.
- hcys + 5 Methyltetrahydropteroyltri L glutamate C25H36N8O12 → Tetrahydropteroyltri L glutamate C24H34N8O12 + MET in the nucleus. RXN01114, no gene assigned.
- 2-Amino-4-hydroxy-6-(erythro-1,2,3-trihydroxypropyl)dihydropteridine triphosphate + 3 H2O → Dihydroneopterin + 2 H + 3 Phosphate in the vacuole. RXN00329, no gene assigned.
- a_2mbald + H + NADH → a_2mbtoh + NAD in the cytosol. RXN00336, no gene assigned.
- a_2mbald + H + NADH → a_2mbtoh + NAD in the mitochondrion. RXN00337, no gene assigned.
- a_2mbald + H + NADPH → a_2mbtoh + NADP in the cytosol. RXN00338, no gene assigned.
- a_2mppal + H + NADH → Isobutyl alcohol C4H10O + NAD in the cytosol. RXN00339, no gene assigned.
- a_2mppal + H + NADH → Isobutyl alcohol C4H10O + NAD in the mitochondrion. RXN00340, no gene assigned.
- a_2mppal + H + NADPH → Isobutyl alcohol C4H10O + NADP in the cytosol. RXN00341, no gene assigned.
- a_3mbald + H + NADH → Isoamyl alcohol C5H12O + NAD in the mitochondrion. RXN00343, no gene assigned.
- H + NADH + PACAL → a_2phETOH + NAD in the mitochondrion. RXN00346, no gene assigned.
- H + Indole 3 acetaldehyde C10H9NO + NADH → Indole 3 ethanol C10H11NO + NAD in the cytosol. RXN00348, no gene assigned.
- H + Indole 3 acetaldehyde C10H9NO + NADH → Indole 3 ethanol C10H11NO + NAD in the mitochondrion. RXN00349, no gene assigned.
- ETOH + NAD ⇌ ACAL + H + NADH in the nucleus. RXN00355, no gene assigned.
- H2O + Indole 3 acetaldehyde C10H9NO + NAD → 2 H + Indole 3 acetate C10H8NO2 + NADH in the mitochondrion. RXN00357, no gene assigned.
- H2O + Indole 3 acetaldehyde C10H9NO + NADP → 2 H + Indole 3 acetate C10H8NO2 + NADPH in the cytosol. RXN00358, no gene assigned.
- H2O + Indole 3 acetaldehyde C10H9NO + NADP → 2 H + Indole 3 acetate C10H8NO2 + NADPH in the mitochondrion. RXN00359, no gene assigned.
- 3 Aminopropanal C3H8NO + H2O + NAD → Beta-Alanine + 2 H + NADH in the nucleus. RXN00361, no gene assigned.
- Beta-Alanine + ATP + pantR → AMP + H + pntoR + PPi in the nucleus. RXN01278, no gene assigned.
- Allantoate + H2O ⇌ (-)-Ureidoglycolate + Urea CH4N2O in the nucleus. RXN00366, no gene assigned.
- 2 H + H2O + (-)-Ureidoglycolate ⇌ CO2 + Glyoxylate + 2 NH4 in the nucleus. RXN01642, no gene assigned.
- a_4gudbd + H2O → a_4gudbutn + NH4 in the cytosol. RXN00371, no gene assigned.
- H2O + 2 Phenylacetamide C8H9NO → NH4 + Phenylacetic acid in the cytosol. RXN00372, no gene assigned.
- H2O + Indole 3 acetamide C10H10N2O → Indole 3 acetate C10H8NO2 + NH4 in the cytosol. RXN00373, no gene assigned.
- AMP + H + H2O → IMP + NH4 in the cytosol. RXN00374, no gene assigned.
- AMP + H2O → Adenine + R5P in the cytosol. RXN00375, no gene assigned.
- P1,P4-Bis(5'-adenosyl) tetraphosphate + H2O ⇌ 2 ADP + 2 H in the mitochondrion. RXN00382, no gene assigned.
- P1,P4-Bis(5'-adenosyl) tetraphosphate + H2O ⇌ 2 ADP + 2 H in the nucleus. RXN00383, no gene assigned.
- Dara14LAC + O2 ⇌ ertascbD + H2O2 in the mitochondrion. RXN00385, no gene assigned.
- arabD + NADP → Dara14LAC + H + NADPH in the cytosol. RXN00388, no gene assigned.
- ARG + H2O → ORN + Urea CH4N2O in the nucleus. RXN00392, no gene assigned.
- H + ORN → CO2 + Putrescine in the nucleus. RXN01261, no gene assigned.
- AKG + ORN → GLU + L-Glutamate 5-semialdehyde in the nucleus. RXN01265, no gene assigned.
- N-Acetyl-L-glutamate 5-semialdehyde + GLU → N2-Acetyl-L-ornithine + AKG in the nucleus. RXN00257, no gene assigned.
- AKG + H + NADPH + NH4 → GLU + H2O + NADP in the nucleus. RXN00849, no gene assigned.
- ATP + GLU + NH4 → ADP + GLN + H + Phosphate in the nucleus. RXN00836, no gene assigned.
- ATP + CYS + GLU → ADP + Gamma-L-Glutamyl-L-cysteine + H + Phosphate in the nucleus. RXN00845, no gene assigned.
- GLU + 3-(Imidazol-4-yl)-2-oxopropyl phosphate → AKG + L-Histidinol phosphate in the nucleus. RXN00978, no gene assigned.
- ACCoA + AKG + H2O → CoA + H + 2 Hydroxybutane 1 2 4 tricarboxylate C7H7O7 in the nucleus. RXN00923, no gene assigned.
- AKG + ILE ⇌ a_3mop + GLU in the nucleus. RXN01002, no gene assigned.
- AKG + LEU ⇌ a_4mop + GLU in the nucleus. RXN01046, no gene assigned.
- AKG + PHE ⇌ GLU + PHPYR in the nucleus. RXN01328, no gene assigned.
- AKG + TRP ⇌ GLU + INDPYR in the nucleus. RXN01618, no gene assigned.
- a_34hpp + GLU → AKG + TYR in the nucleus. RXN01630, no gene assigned.
- AKG + VAL ⇌ a_3mob + GLU in the nucleus. RXN01669, no gene assigned.
- ARG + ATP + TRNA(Arg) → AMP + L-Arginyl-tRNA(Arg) + PPi in the mitochondrion. RXN00399, no gene assigned.
- ASN + H2O → ASP + NH4 in the extracellular space. RXN00404, no gene assigned.
- ASN + ATP + TRNA Asn C10H17O10PR2 → AMP + L-Asparaginyl-tRNA(Asn) + PPi in the mitochondrion. RXN00411, no gene assigned.
- ASP + ATP + TRNA(Asp) → AMP + L-Aspartyl-tRNA(Asp) + PPi in the mitochondrion. RXN00426, no gene assigned.
- athr + NADP ⇌ a_2aobut + H + NADPH in the cytosol. RXN00427, no gene assigned.
- a_2aobut + H → Aminoacetone + CO2 in the cytosol. RXN00380, no gene assigned.
- Aminoacetone + H2O + O2 → H2O2 + Methylglyoxal + NH4 in the cytosol. RXN00222, no gene assigned.
- a_2aobut + CoA → ACCoA + GLY in the cytosol. RXN00865, no gene assigned.
- ADP + ATP + H → P1,P4-Bis(5'-adenosyl) tetraphosphate + Phosphate in the cytosol. RXN00429, no gene assigned.
- P1,P4-Bis(5'-adenosyl) tetraphosphate + H2O ⇌ ATP + AMP in the cytosol. RXN00034, no gene assigned.
- P1,P4-Bis(5'-adenosyl) tetraphosphate + H2O ⇌ 2 ADP + 2 H in the cytosol. RXN00381, no gene assigned.
- ATP + H2O → ADP + H + Phosphate in the cytosol. RXN00430, no gene assigned.
- ATP + Biotin + H → Biotinyl 5 AMP C20H27N7O9PS + PPi in the cytosol. RXN00438, no gene assigned.
- R R 2 3 Butanediol C4H10O2 + NAD ⇌ actn_R + H + NADH in the cytosol. RXN00441, no gene assigned.
- Dethiobiotin + Sulfur ⇌ Biotin + 2 H in the mitochondrion. RXN00444, no gene assigned.
- Ergosta 5 7 22 24 28 tetraen 3beta ol C28H42O + H + NADPH → Ergosterol C28H44O + NADP in the endoplasmic reticulum. RXN00447, no gene assigned.
- NAD + Zymosterol intermediate 1 C28H44O3 → CO2 + H + NADH + Zymosterol intermediate 2 C27H42O in the cytosol. RXN00448, no gene assigned.
- a_44mzymc + NAD → a_3k4mzym + CO2 + H + NADH in the cytosol. RXN00451, no gene assigned.
- a_44mzymc + NAD → a_3k4mzym + CO2 + H + NADH in the Golgi apparatus. RXN00453, no gene assigned.
- 2 H2O2 → 2 H2O + O2 in the cytosol. RXN00464, no gene assigned.
- 2 H2O2 → 2 H2O + O2 in the mitochondrion. RXN00465, no gene assigned.
- 2 H2O2 → 2 H2O + O2 in the nucleus. RXN00466, no gene assigned.
- 2 H2O2 → 2 H2O + O2 in the peroxisome. RXN00467, no gene assigned.
- SAM + O2 + Zymosterol C27H44O → SAH + Ergosta 5 7 22 24 28 tetraen 3beta ol C28H42O + H + 2 H2O in the cytosol. RXN00485, no gene assigned.
- CHOR → Prephenate in the mitochondrion. RXN00489, no gene assigned.
- a_3psme → CHOR + Phosphate in the nucleus. RXN00494, no gene assigned.
- CHOR → Prephenate in the nucleus. RXN00490, no gene assigned.
- H + Prephenate → CO2 + H2O + PHPYR in the nucleus. RXN01383, no gene assigned.
- UDPacgal → Chitin monomer C8H13NO5 + H + UDP in the endoplasmic reticulum. RXN00496, no gene assigned.
- CMP + H2O → Cytosine + R5P in the cytosol. RXN00503, no gene assigned.
- CoA + H2O → 2 H + Pantetheine 4'-phosphate + Adenosine 3',5'-bisphosphate in the mitochondrion. RXN00510, no gene assigned.
- ATP + H + Pantetheine 4'-phosphate → dpCoA + PPi in the mitochondrion. RXN01423, no gene assigned.
- ATP + dpCoA → ADP + CoA + H in the mitochondrion. RXN00614, no gene assigned.
- CoA + H2O → 2 H + Pantetheine 4'-phosphate + Adenosine 3',5'-bisphosphate in the peroxisome. RXN00511, no gene assigned.
- Coproporphyrinogen III + 2 H + O2 → 2 CO2 + 2 H2O + Protoporphyrinogen IX in the mitochondrion. RXN00516, no gene assigned.
- 3 O2 + 2 Protoporphyrinogen IX → 6 H2O + 2 Protoporphyrin in the mitochondrion. RXN01386, no gene assigned.
- Fe2+ + Protoporphyrin → 2 H + Protoheme C34H30FeN4O4 in the mitochondrion. RXN00749, no gene assigned.
- FRPP + H2O + Protoheme C34H30FeN4O4 → Heme O C49H56FeN4O5 + PPi in the mitochondrion. RXN00933, no gene assigned.
- Heme O C49H56FeN4O5 + NADH + O2 → H2O + Heme A C49H55FeN4O6 + NAD in the mitochondrion. RXN00932, no gene assigned.
- ACSER + H2S → AC + CYS + H in the mitochondrion. RXN00532, no gene assigned.
- cyst + H2O → hcys + NH4 + PYR in the peroxisome. RXN00535, no gene assigned.
- dad + H + H2O → Deoxyinosine + NH4 in the nucleus. RXN00546, no gene assigned.
- CTP + H + pa ⇌ CDPdag + PPi in the mitochondrion. RXN00553, no gene assigned.
- CDPdag + pg → cl + CMP in the mitochondrion. RXN00142, no gene assigned.
- CDPdag + GL3P ⇌ CMP + H + pgp in the mitochondrion. RXN00472, no gene assigned.
- H2O + pgp → pg + Phosphate in the mitochondrion. RXN01321, no gene assigned.
- CDPdag + SER ⇌ CMP + H + ps in the mitochondrion. RXN01412, no gene assigned.
- H + ps → CO2 + pe in the mitochondrion. RXN01409, no gene assigned.
- ru5pD → 3,4-dihydroxy-2-butanone 4-phosphate + FORM + H in the nucleus. RXN00556, no gene assigned.
- a_4r5au + 3,4-dihydroxy-2-butanone 4-phosphate → 6,7-Dimethyl-8-(1-D-ribityl)lumazine + 2 H2O + Phosphate in the nucleus. RXN01462, no gene assigned.
- 2 6,7-Dimethyl-8-(1-D-ribityl)lumazine → a_4r5au + Riboflavin C17H20N4O6 in the nucleus. RXN01464, no gene assigned.
- ATP + Riboflavin C17H20N4O6 → ADP + FMN C17H19N4O9P + H in the nucleus. RXN01460, no gene assigned.
- ATP + FMN C17H19N4O9P + H → FAD + PPi in the nucleus. RXN00761, no gene assigned.
- FMN C17H19N4O9P + H + NADPH → Reduced FMN + NADP in the nucleus. RXN00763, no gene assigned.
- dCMP + H + H2O ⇌ dUMP + NH4 in the nucleus. RXN00559, no gene assigned.
- dCTP + H + H2O → dUTP + NH4 in the nucleus. RXN00561, no gene assigned.
- dUTP + H2O → dUMP + H + PPi in the nucleus. RXN00637, no gene assigned.
- Deoxycytidine + H + H2O → Deoxyuridine + NH4 in the nucleus. RXN00563, no gene assigned.
- E4P + H2O + PEP → a_2dda7p + Phosphate in the mitochondrion. RXN00566, no gene assigned.
- a_6dg + H2O → D-Galactose + GLC in the cytosol. RXN00569, no gene assigned.
- a_6dg + H2O → D-Galactose + GLC in the nucleus. RXN00570, no gene assigned.
- ATP + GLC → ADP + G6P_B + H in the nucleus. RXN00851, no gene assigned.
- ATP + GLC → ADP + G6P + H in the nucleus. RXN00936, no gene assigned.
- ATP + Dihydroxyacetone → ADP + DHAP + H in the cytosol. RXN00576, no gene assigned.
- DHF + H + NADPH → NADP + THF in the mitochondrion. RXN00579, no gene assigned.
- Dihydroneopterin → a_2ahhmp + Glycolaldehyde + H in the mitochondrion. RXN00582, no gene assigned.
- a_2ahhmp + PABA → Dihydropteroate + H2O in the mitochondrion. RXN00588, no gene assigned.
- a_2ahhmp + ATP → a_2ahhmd + AMP + H in the mitochondrion. RXN00968, no gene assigned.
- a_2ahhmd + PABA → Dihydropteroate + PPi in the mitochondrion. RXN00764, no gene assigned.
- dhor_S + O2 → H2O2 + Orotate C5H3N2O4 in the mitochondrion. RXN00586, no gene assigned.
- SAM + 2 3 Carboxy 3 aminopropyl L histidine C10H16N4O4 → SAH + 2 3 Carboxy 3 methylammonio propyl L histidine C11H18N4O4 + H in the cytosol. RXN00594, no gene assigned.
- SAM + 2 3 Carboxy 3 aminopropyl L histidine C10H16N4O4 → SAH + 2 3 Carboxy 3 methylammonio propyl L histidine C11H18N4O4 + H in the nucleus. RXN00595, no gene assigned.
- 2,3-diketo-5-methylthio-1-phosphopentane + 3 H2O → a_2kmb + FORM + 6 H + Phosphate in the nucleus. RXN00597, no gene assigned.
- Dihydroneopterin monophosphate + H2O → Dihydroneopterin + Phosphate in the nucleus. RXN00606, no gene assigned.
- Dihydroneopterin monophosphate + H2O → Dihydroneopterin + Phosphate in the endoplasmic reticulum. RXN00607, no gene assigned.
- CTP + doliCHOL → CDP + Dolichol phosphate C15H27O4P + H in the endoplasmic reticulum. RXN00609, no gene assigned.
- Dolichyl phosphate D mannose C21H38O9P → Dolichol phosphate C15H27O4P + H + Mannan C6H10O5 in the endoplasmic reticulum. RXN00610, no gene assigned.
- a_13dpg ⇌ a_23dpg + H in the nucleus. RXN00616, no gene assigned.
- a_2dhp + H + NADPH → NADP + pant_R in the cytosol. RXN00619, no gene assigned.
- a_2dhp + H + NADPH → NADP + pant_R in the nucleus. RXN00620, no gene assigned.
- a_25dthpp + H + H2O → a_5aprbu + NH4 in the mitochondrion. RXN00626, no gene assigned.
- ATP + DTMP C10H13N2O8P ⇌ ADP + dTDP in the nucleus. RXN00629, no gene assigned.
- ATP + Ethanolamine → ADP + Ethanolamine phosphate C2H7NO4P + H in the cytosol. RXN00653, no gene assigned.
- C080 + ATP + CoA ⇌ AMP + C080CoA + PPi in the peroxisome. RXN00693, no gene assigned.
- C100 + ATP + CoA ⇌ AMP + C100CoA + PPi in the peroxisome. RXN00694, no gene assigned.
- C120 + ATP + CoA ⇌ AMP + C120CoA + PPi in the peroxisome. RXN00695, no gene assigned.
- C140 + ATP + CoA ⇌ AMP + C140CoA + PPi in the Golgi apparatus. RXN00697, no gene assigned.
- C140 + ATP + CoA ⇌ AMP + C140CoA + PPi in the peroxisome. RXN00698, no gene assigned.
- C140 + ATP + CoA ⇌ AMP + C140CoA + PPi in the endoplasmic reticulum. RXN00699, no gene assigned.
- C140CoA + H + NADPH + O2 → 2 H2O + NADP + C141CoA in the endoplasmic reticulum. RXN00737, no gene assigned.
- 0.01 a_12dgr + 0.02 C100CoA + 0.06 C120CoA + 0.17 C161CoA + 0.24 C181CoA + 0.27 C160CoA + 0.05 C180CoA + 0.1 C140CoA → CoA + 0.01 TAG in the endoplasmic reticulum. RXN01612, no gene assigned.
- C141 + ATP + CoA ⇌ AMP + C141CoA + PPi in the peroxisome. RXN00701, no gene assigned.
- C160 + ATP + CoA ⇌ AMP + C160CoA + PPi in the peroxisome. RXN00703, no gene assigned.
- C161 + ATP + CoA ⇌ AMP + C161CoA + PPi in the peroxisome. RXN00705, no gene assigned.
- C120 + 4 H + MALCoA + 3 NADPH + O2 → CO2 + CoA + 3 H2O + 3 NADP + C141 in the endoplasmic reticulum. RXN00722, no gene assigned.
- C140 + 4 H + MALCoA + 3 NADPH + O2 → CO2 + CoA + 3 H2O + 3 NADP + C161 in the endoplasmic reticulum. RXN00728, no gene assigned.
- C160 + 4 H + MALCoA + 3 NADPH + O2 → CO2 + CoA + 3 H2O + 3 NADP + C181 in the endoplasmic reticulum. RXN00734, no gene assigned.
- C160CoA + H + NADPH + O2 → 2 H2O + NADP + C161CoA in the endoplasmic reticulum. RXN00738, no gene assigned.
- C180CoA + H + NADPH + O2 → 2 H2O + NADP + C181CoA in the endoplasmic reticulum. RXN00739, no gene assigned.